Pathway: coenzyme A biosynthesis
Organism: Salmonella agona (strain SL483)

Class: Cofactor biosynthesis

Sub-pathway: CoA from (R)-pantothenate
Step 1 of 5: Pantothenate kinase, gene coaA (SeAg_B4382), UniProt B5F0V8, EC 2.7.1.33
  (R)-pantothenate + ATP = (R)-4'-phosphopantothenate + ADP + H(+) [RHEA:16373]
  Location: Cytoplasm
  Evidence for the pathway: by sequence model
Step 4 of 5: Phosphopantetheine adenylyltransferase, gene coaD (SeAg_B3942), UniProt B5EXD9, EC 2.7.7.3
  (R)-4'-phosphopantetheine + ATP + H(+) = 3'-dephospho-CoA + diphosphate [RHEA:19801]
  Cofactors: Mg(2+)
  Location: Cytoplasm
  Evidence for the pathway: by sequence model
